MNXR121066: reaction in the MetaNetX namespace

Reaction: an electron-transfer quinol [side 1] + L-methionine (S)-S-oxide residue [side 2] = L-methionine residue [side 2] + an electron-transfer quinone [side 1] + H2O [side 2]
Mass and charge balanced. Transport between compartments.
EC numbers: 1.8.5.M7

The same reaction in each source database:
- MetaCyc RXN-17652: an electron-transfer quinone [inside] + H2O [outside] + a [protein]-L-methionine [outside] <= an electron-transfer quinol [inside] + a protein-L-methionine-(S)-S-oxide [outside]
